NANS (Homo sapiens): relations recorded in KEGG
Pathway Commons derived these pairs by rule from the database's reactions. Any PMIDs belong to those reactions, and may not test the pair.

NANS catalyses a step that follows the step catalysed by ENO1 [PMID 1369209, 2462567, 3208766, 3529090, 4413246, 10749855 and 2 more]; ENO2 [PMID 5939, 2045099, 2462567, 3208766, 3529090, 4413246 and 4 more]; ENO3 [PMID 5939, 2462567, 3208766, 3529090, 4413246, 6626557 and 3 more]; NME1 [PMID 8967971, 10585400, 10749855]; NME1-NME2 [PMID 8967971, 10585400, 10749855]; NME2 [PMID 8967971, 10585400, 10749855]; NME3 [PMID 8967971, 10585400, 10749855]; NME4 [PMID 8967971, 10585400, 10749855]; NME5 [PMID 8967971, 10585400, 10749855]; NME6 [PMID 8967971, 10585400, 10749855]; NME7 [PMID 8967971, 10585400, 10749855]; PCK2 [PMID 10749855]; PKLR [PMID 8967971, 10585400, 10749855]; PKM [PMID 8967971, 10585400, 10749855].